Trafficking of DSL ligands and the Notch receptor to and from the plasma membrane of both signal sending cells and signal-receiving cells control activation of the pathway
Endocytosis and control of Notch signaling. Vasundhara Kandachar, et al. Curr Opin Cell Biol. ;24(4):534-540. PMC3425709, F2

Trafficking of DSL ligands and the Notch receptor to and from the plasma membrane of both signal sending cells and signal-receiving cells control activation of the pathway. Genes involved in trafficking the receptor and/or ligand mentioned in the text are in blue, cytopslamic membrane compartments such as the trans-Golgi network (TGN), early endosome (EE), recycling endosome (RE), multi-vesicular body (MVB) and lysosome are represented. See text for details on roles of genes and compartments in control Notch receptor and ligand trafficking and signaling. Dashed arrows indicate potential site of Notch gamma-secretase cleavage and release of Notch intracellular domain.
